Organism: Koribacter versatilis (strain Ellin345)

Sub-pathway: pyruvate from D-glyceraldehyde 3-phosphate
Step 2 of 5: Phosphoglycerate kinase, gene pgk (Acid345_2542), UniProt Q1INK7, EC 2.7.2.3
  (2R)-3-phosphoglycerate + ATP = (2R)-3-phospho-glyceroyl phosphate + ADP [RHEA:14801]
  Location: Cytoplasm
  Evidence for the pathway: by sequence model
Step 3 of 5: 2,3-bisphosphoglycerate-independent phosphoglycerate mutase, gene gpmI (Acid345_1073), UniProt Q1ISS4, EC 5.4.2.12
  (2R)-2-phosphoglycerate = (2R)-3-phosphoglycerate [RHEA:15901]
  Cofactors: Mn(2+)
  Evidence for the pathway: by sequence model
Step 4 of 5: Enolase, gene eno (Acid345_1070), UniProt Q1ISS7, EC 4.2.1.11
  (2R)-2-phosphoglycerate = phosphoenolpyruvate + H2O [RHEA:10164]
  Cofactors: Mg(2+)
  Location: Cytoplasm. Secreted. Cell surface
  Evidence for the pathway: by sequence model

Pathway: glycolysis (carbohydrate degradation) in Koribacter versatilis (strain Ellin345).
